A KEGG ortholog group

## Functional classification
- KEGG Orthology (KO) > Brite Hierarchies > Protein families: signaling and cellular processes > Secretion system
- Secretion system > Type II secretion system > MSHA pilus biogenesis protein

This ortholog is MSHA biogenesis protein MshK.
KEGG ortholog K12281
Symbol: mshK

## References
- Hase CC et al. Genetic characterization of mannose-sensitive hemagglutinin (MSHA)-negative mutants of Vibrio cholerae derived by Tn5 mutagenesis. Gene 150:17-25 (1994) PMID:7959047
